Organism: Streptomyces avermitilis (strain ATCC 31267 / DSM 46492 / JCM 5070 / NBRC 14893 / NCIMB 12804 / NRRL 8165 / MA-4680)

Sub-pathway: pyridoxal 5'-phosphate from pyridoxamine 5'-phosphate
Step 1 of 1: Pyridoxine/pyridoxamine 5'-phosphate oxidase, gene pdxH (SAV_3858), UniProt Q82GN9, EC 1.4.3.5
  pyridoxamine 5'-phosphate + O2 + H2O = pyridoxal 5'-phosphate + H2O2 + NH4(+) [RHEA:15817]
  pyridoxine 5'-phosphate + O2 = pyridoxal 5'-phosphate + H2O2 [RHEA:15149]
  Cofactors: FMN
  Evidence for the pathway: by sequence model

Sub-pathway: pyridoxal 5'-phosphate from pyridoxine 5'-phosphate
Step 1 of 1: Pyridoxine/pyridoxamine 5'-phosphate oxidase, gene pdxH (SAV_3858), UniProt Q82GN9, EC 1.4.3.5
  pyridoxamine 5'-phosphate + O2 + H2O = pyridoxal 5'-phosphate + H2O2 + NH4(+) [RHEA:15817]
  pyridoxine 5'-phosphate + O2 = pyridoxal 5'-phosphate + H2O2 [RHEA:15149]
  Cofactors: FMN
  Function: Catalyzes the oxidation of either pyridoxine 5'-phosphate (PNP) or pyridoxamine 5'-phosphate (PMP) into pyridoxal 5'-phosphate (PLP).
  Evidence for the pathway: by sequence model

Pathway: pyridoxal 5'-phosphate salvage (cofactor metabolism) in Streptomyces avermitilis (strain ATCC 31267 / DSM 46492 / JCM 5070 / NBRC 14893 / NCIMB 12804 / NRRL 8165 / MA-4680).
